vWF:Collagen complex (vWF:Collagen complex [plasma membrane])
Signalling relations curated in SPIKE. Organism: Homo sapiens.
Generated from Reactome vWF_Collagen_complex__plasma_membrane_1

Complex with members: VWF, Collagen I (alpha 1, alpha 1, alpha 2)